Pathway figure: Time course metabolomics of aerobically growing wild-type C
Paper: Metabolome analysis-based design and engineering of a metabolic pathway in Corynebacterium glutamicum to match rates of simultaneous utilization of d-glucose and l-arabinose. Hideo Kawaguchi, et al. Microb Cell Fact. 2018;17:76. PMC5956887, F6

Caption: Time course metabolomics of aerobically growing wild-type C. glutamicum ATCC 31831 (black diamonds) and recombinant strains overexpressing pyruvate kinase in the absence or presence of araR deletion (31831/pCHpyk, blue triangles; ΔaraR/pCHpyk, red circles). Relative abundances of metabolic intermediates in cells during aerobic growth in BT medium containing a mixture of d-glucose and l-arabinose are shown. The X-axis indicates cultivation time (h). For the profiling experiment, three strains were grown aerobically to late log phase in A medium containing 20 g/L of l-arabinose and 20 g/L of d-glucose, and the culture was then inoculated to an initial OD600 of 0.2 into BT medium containing a mixture of d-glucose and l-arabinose as the carbon sources (15 g/L each). The cells were harvested at 11, 17, and 23 h of cultivation and subsequently subjected to metabolome analysis. Data are presented as average ± standard deviation calculated from the results of triplicate individual experiments. The concentration of erythrose-4-phosphate was below the detection limit
